AbrB family transcriptional regulator, transcriptional pleiotropic regulator of transition state genes
KEGG ortholog K06284
Symbol: abrB, abh

## Functional classification
- KEGG Orthology (KO) > Brite Hierarchies > Protein families: genetic information processing > Transcription factors
- Transcription factors > Prokaryotic type > Other transcription factors > Others

## Genes in model organisms
- Bacillus subtilis subsp. subtilis 168: abrB, abh

## Cross-references
- COG: COG2002

## References
- Strauch MA et al. The transition state transcription regulator abrB of Bacillus subtilis is a DNA binding protein. EMBO J 8:1615-21 (1989) PMID:2504584
- Robertson JB et al. AbrB, a regulator of gene expression in Bacillus, interacts with the transcription initiation regions of a sporulation gene and an antibiotic biosynthesis gene. Proc Natl Acad Sci U S A 86:8457-61 (1989) PMID:2554317
- Murray EJ et al. SigmaX is involved in controlling Bacillus subtilis biofilm architecture through the AbrB homologue Abh. J Bacteriol 191:6822-32 (2009) PMID:19767430
